Curated chemical-gene interactions, Comparative Toxicogenomics Database
Organism: Homo sapiens

The compound results in increased expression of protein:
- EDN1 (PMID 11372388)
- SELP (PMID 9152370)

The compound analog binds to protein:
- ABCC1 (PMID 15628876)

The compound binds to protein:
- CYSLTR1 (PMID 10825389)

The compound results in increased activity of protein:
- CYSLTR2 (PMID 10851239)

The compound results in increased expression of mRNA:
- EDN1 (PMID 11372388)

Interactions in context:
- ABCA8 protein affects the transport of the compound (PMID 12379217)
- ABCC1 protein affects the transport of the compound (PMID 11278867)
- ABCC1 protein mutant form results in decreased transport of the compound (PMID 18336795)
- ABCC1 protein results in increased uptake of the compound (PMID 11306701)
- Adenosine Triphosphate promotes the reaction [ABCC1 protein affects the transport of the compound] (PMID 15355964, 15459206)
- Apigenin inhibits the reaction [ABCC1 protein results in increased uptake of the compound] (PMID 11306701)
- Bilirubin inhibits the reaction [ABCC1 protein affects the transport of the compound] (PMID 15245331)
- estradiol-17 beta-glucuronide inhibits the reaction [ABCC1 protein affects the transport of the compound] (PMID 11278867)
- Genistein affects the reaction [ABCC1 protein results in increased uptake of the compound] (PMID 11306701)
- Glutathione Disulfide promotes the reaction [the compound analog binds to ABCC1 protein] (PMID 15628876)
- Glutathione promotes the reaction [Apigenin inhibits the reaction [ABCC1 protein results in increased uptake of the compound]] (PMID 11306701)
- Glutathione promotes the reaction [Genistein affects the reaction [ABCC1 protein results in increased uptake of the compound]] (PMID 11306701)
- Glutathione promotes the reaction [naringenin affects the reaction [ABCC1 protein results in increased uptake of the compound]] (PMID 11306701)
- kaempferol inhibits the reaction [ABCC1 protein results in increased uptake of the compound] (PMID 11306701)
- myricetin inhibits the reaction [ABCC1 protein results in increased uptake of the compound] (PMID 11306701)
- naringenin affects the reaction [ABCC1 protein results in increased uptake of the compound] (PMID 11306701)
- [Nimustine results in increased expression of ABCC1 protein] which results in increased transport of the compound (PMID 9393752)
- Quercetin inhibits the reaction [ABCC1 protein results in increased uptake of the compound] (PMID 11306701)
- ABCC2 protein affects the transport of the compound (PMID 11500505, 12388192, 12395335)
- verlukast inhibits the reaction [ABCC2 protein results in increased transport of the compound] (PMID 27676153)
- verlukast inhibits the reaction [ABCC3 protein results in increased transport of the compound] (PMID 27676153)
- ABCC6 protein affects the transport of the compound (PMID 11880368)
- [zileuton results in decreased activity of ALOX5 protein] inhibits the reaction [N-Formylmethionine Leucyl-Phenylalanine results in increased abundance of the compound] (PMID 9495842)
- [zileuton results in decreased activity of ALOX5 protein] which results in decreased abundance of the compound (PMID 10764316)
- [2-(4-(quinolin-2-yl-methoxy)phenyl)-2-cyclopentylacetic acid results in decreased activity of ALOX5AP protein] which results in decreased abundance of the compound (PMID 9113110)
- [MK-886 results in decreased activity of ALOX5AP protein] which results in decreased abundance of the compound (PMID 9113110)
- CLEC7A protein promotes the reaction [Peptidoglycan results in increased metabolism of the compound] (PMID 17030235)
- CLEC7A protein promotes the reaction [Zymosan results in increased metabolism of the compound] (PMID 17030235)
- CGP 57698 inhibits the reaction [the compound binds to CYSLTR1 protein] (PMID 10825389)
- the compound binds to and results in increased activity of CYSLTR1 protein (PMID 10391245, 10462554, 12853847)
- [the compound binds to and results in increased activity of CYSLTR1 protein] which results in increased abundance of Calcium (PMID 10391245, 10462554, 12853847)
- MEN91507 inhibits the reaction [the compound binds to CYSLTR1 protein] (PMID 11996896)
- pobilukast inhibits the reaction [the compound binds to CYSLTR1 protein] (PMID 10825389)
- pranlukast inhibits the reaction [the compound binds to CYSLTR1 protein] (PMID 10825389, 11996896)
- the compound binds to and results in increased activity of CYSLTR2 protein (PMID 11093801)
- [the compound binds to and results in increased activity of CYSLTR2 protein] which results in increased abundance of Calcium (PMID 11093801)
- [the compound results in increased activity of CYSLTR2 protein] which results in increased abundance of Calcium (PMID 10851239)
- zafirlukast inhibits the reaction [the compound results in increased expression of EDN1 mRNA] (PMID 11372388)
- zafirlukast inhibits the reaction [the compound results in increased expression of EDN1 protein] (PMID 11372388)
- [Beclomethasone results in increased activity of GGT5 protein] which results in increased metabolism of the compound (PMID 11447392)
- [Fluticasone results in increased activity of GGT5 protein] which results in increased metabolism of the compound (PMID 11447392)
- IL5 protein results in increased secretion of the compound (PMID 9378992)
- LTC4S protein affects the chemical synthesis of the compound (PMID 10666225)
- PLA2G5 protein promotes the reaction [N-Formylmethionine Leucyl-Phenylalanine results in increased abundance of the compound] (PMID 9495842)
- Adenosine Triphosphate promotes the reaction [RALBP1 protein affects the transport of the compound] (PMID 15386349)
- Colchicine inhibits the reaction [RALBP1 protein affects the transport of the compound] (PMID 15386349)
- RALBP1 protein affects the transport of the compound (PMID 15386349)
- SYK protein promotes the reaction [Peptidoglycan results in increased metabolism of the compound] (PMID 17030235)
- SYK protein promotes the reaction [Zymosan results in increased metabolism of the compound] (PMID 17030235)

Compound: Leukotriene C4 (MeSH D017997)
